diphenyltin
Homo sapiens, Comparative Toxicogenomics Database, MeSH C063612

Diphenyltin results in decreased activity of protein:
- HSD11B2 (PMID 22796344)

Interactions in context:
- [diphenyltin chloride results in increased abundance of diphenyltin] affects the reaction [C8G protein binds to triphenyltin] (PMID 38614317)
